Gut Microbiota Metabolism of Azathioprine: A New Hallmark for Personalized Drug-Targeted Therapy of Chronic Inflammatory Bowel Disease
Gut Microbiota Metabolism of Azathioprine: A New Hallmark for Personalized Drug-Targeted Therapy of Chronic Inflammatory Bowel Disease. Slavica Lazarević, et al. Front Pharmacol. 2022;13:879170. PMC9016117, F1

A metabolic pathway of azathioprine. Enzymatic reactions which lead to the synthesis of TGNs are marked with green color, while the pathways leading to the formation of inactive or toxic metabolites are marked with red and blue color. GST, glutathione S-transferases; TPMT, thiopurine S-methyltransferase; XO/XD, Xantine oxidase/xanthine dehydrogenase; HPRT, hypoxanthine phosphoribosyltransferase, IMPDH, inosine monophosphate dehydrogenase; GMPS, guanosine monophosphate synthase; TGNs, thioguanine nucleotides.
